Pathway: L-arginine biosynthesis
Organism: Synechocystis sp. (strain ATCC 27184 / PCC 6803 / Kazusa)

Class: Amino-acid biosynthesis

Sub-pathway: L-ornithine and N-acetyl-L-glutamate from L-glutamate and N(2)-acetyl-L-ornithine (cyclic)
Step 1 of 1: Arginine biosynthesis bifunctional protein ArgJ, gene argJ (sll1883), UniProt P74122, EC 2.3.1.35, 2.3.1.1
  N(2)-acetyl-L-ornithine + L-glutamate = N-acetyl-L-glutamate + L-ornithine [RHEA:15349]
  L-glutamate + acetyl-CoA = N-acetyl-L-glutamate + CoA + H(+) [RHEA:24292]
  Location: Cytoplasm
  Evidence for the pathway: by sequence model

Sub-pathway: N(2)-acetyl-L-ornithine from L-glutamate
Step 1 of 4: Arginine biosynthesis bifunctional protein ArgJ, gene argJ (sll1883), UniProt P74122, EC 2.3.1.35, 2.3.1.1
  N(2)-acetyl-L-ornithine + L-glutamate = N-acetyl-L-glutamate + L-ornithine [RHEA:15349]
  L-glutamate + acetyl-CoA = N-acetyl-L-glutamate + CoA + H(+) [RHEA:24292]
  Location: Cytoplasm
  Evidence for the pathway: by sequence model
Step 2 of 4: Acetylglutamate kinase, gene argB (slr1898), UniProt P73326, EC 2.7.2.8
  N-acetyl-L-glutamate + ATP = N-acetyl-L-glutamyl 5-phosphate + ADP [RHEA:14629]
  Location: Cytoplasm
  Evidence for the pathway: by sequence model
Step 3 of 4: N-acetyl-gamma-glutamyl-phosphate reductase, gene argC (sll0080), UniProt P54899, EC 1.2.1.38
  N-acetyl-L-glutamate 5-semialdehyde + phosphate + NADP(+) = N-acetyl-L-glutamyl 5-phosphate + NADPH + H(+) [RHEA:21588]
  Location: Cytoplasm
  Function: Catalyzes the NADPH-dependent reduction of N-acetyl-5-glutamyl phosphate to yield N-acetyl-L-glutamate 5-semialdehyde.
  Evidence for the pathway: by sequence model
Step 4 of 4: Acetylornithine aminotransferase, gene argD (slr1022), UniProt P73133, EC 2.6.1.11
  N(2)-acetyl-L-ornithine + 2-oxoglutarate = N-acetyl-L-glutamate 5-semialdehyde + L-glutamate [RHEA:18049] PMID:36982927
  Cofactors: pyridoxal 5'-phosphate
  Regulation: N-acetylornithine aminotransferase activity is stimulated by the addition of Mg(2+), Ca(2+) or Mn(2+), and inhibited by the addition of Zn(2+), Cu(2+), Co(2+) or Ni(2+).
  Location: Cytoplasm
  Function: Catalyzes the reversible conversion of N-acetylornithine to N-acetylglutamate-5-semialdehyde (PubMed:36982927). In vitro, also shows very low ornithine aminotransferase (OAT) and gamma-aminobutyrate aminotransferase (GABA-AT) activity, catalyzing the conversion of ornithine (Orn) to glutamate-5-semialdehyde and of gamma-aminobutyric acid (GABA) to succinate semialdehyde (PubMed:36982927). It has been shown to function as a GABA-AT and contributes to closing the tricarboxylic acid cycle of Synechocystis sp. PCC6803 via the GABA shunt (PubMed:24989231). However, the catalytic efficiency toward N-acetylornithine is 2500-fold and 10700-fold higher than that toward ornithine and gamma-aminobutyrate, respectively, indicating that the protein mainly functions as an N-acetylornithine aminotransferase (PubMed:36982927).
  Evidence for the pathway: by sequence model

Sub-pathway: carbamoyl phosphate from bicarbonate
Step 1 of 1: Carbamoyl phosphate synthase small chain, gene carA (sll1498), UniProt P74587, EC 6.3.5.5
  hydrogencarbonate + L-glutamine + 2 ATP + H2O = carbamoyl phosphate + L-glutamate + 2 ADP + phosphate + 2 H(+) [RHEA:18633]
  L-glutamine + H2O = L-glutamate + NH4(+) [RHEA:15889]
  Evidence for the pathway: by sequence model
Step 1 of 1: Carbamoyl phosphate synthase large chain, gene carB (sll0370), UniProt Q55756, EC 6.3.4.16, 6.3.5.5
  hydrogencarbonate + L-glutamine + 2 ATP + H2O = carbamoyl phosphate + L-glutamate + 2 ADP + phosphate + 2 H(+) [RHEA:18633]
  hydrogencarbonate + NH4(+) + 2 ATP = carbamoyl phosphate + 2 ADP + phosphate + 2 H(+) [RHEA:18029]
  Cofactors: Mg(2+), Mn(2+)
  Evidence for the pathway: by sequence model

Sub-pathway: L-arginine from L-ornithine and carbamoyl phosphate
Step 1 of 3: Ornithine carbamoyltransferase, gene argF (sll0902), UniProt Q55497, EC 2.1.3.3
  carbamoyl phosphate + L-ornithine = L-citrulline + phosphate + H(+) [RHEA:19513]
  Location: Cytoplasm
Step 2 of 3: Argininosuccinate synthase, gene argG (slr0585), UniProt P77973, EC 6.3.4.5
  L-citrulline + L-aspartate + ATP => 2-(N(omega)-L-arginino)succinate + AMP + diphosphate + H(+) [RHEA:10932] PMID:38478146
  Regulation: Activity decreases to 53.9% and 18.4% in the presence of 1 mM and 5 mM arginine, respectively (PubMed:38478146). Activity also decreases to 80.1%, 78.1% and 92.1% in the presence of 5 mM ornithine, lysine and succinate, respectively (PubMed:38478146). Activity does not decrease in the presence of glutamate, glutamine or asparagine (PubMed:38478146).
  Location: Cytoplasm
  Function: Catalyzes the condensation of citrulline and aspartate into argininosuccinate, the immediate precursor of arginine (PubMed:38478146). SyArgG is the rate-limiting step in arginine biosynthesis in Synechocystis PCC 6803 (PubMed:38478146).
  Evidence for the pathway: curator inference (PMID:38478146)
Step 3 of 3: Argininosuccinate lyase, gene argH (slr1133), UniProt P73257, EC 4.3.2.1
  2-(N(omega)-L-arginino)succinate => fumarate + L-arginine [RHEA:24020] PMID:35583703
  Regulation: Strongly inhibited by L-arginine (PubMed:35583703). Inhibitory effects are lowered at pH 7.0 compared to those at pH 8.0 (PubMed:35583703). At 45 degrees Celsius and pH 8.0, activity decreases to 94%, 74% and 37% in the presence of 0.6 mM, 2.8 mM and 10 mM arginine, respectively (PubMed:35583703). Activity also decreases to 86% in the presence of 10 mM sodium succinate or sodium citrate (PubMed:35583703). Activity does not decrease in the presence of 1 mM or 10 mM L-lysine, which has a similar structure to arginine (PubMed:35583703).
  Location: Cytoplasm
  Evidence for the pathway: by sequence model
